18 reactions in ModelSEED biochemistry, ordered through shared intermediates.

1. rxn04179 | Geranylgeranyl-diphosphate diphosphate-lyase (cyclizing, taxadiene forming) | Geranylgeranyl diphosphate => PPi + Taxa-4,11-diene | EC 4.2.3.17
2. rxn17143 | taxadiene 5alpha-hydroxylase | O2 + Taxa-4,11-diene + Donor-H2 <=> H2O + Taxa-4(20),11(12)-dien-5alpha-ol + Acceptor | EC 1.14.99.37
3. rxn04180 | Acetyl-CoA:taxa-4(20),11-dien-5alpha-ol O-acetyltransferase | Acetyl-CoA + Taxa-4(20),11(12)-dien-5alpha-ol <=> CoA + Taxa-4(20),11(12)-dien-5alpha-yl acetate | EC 2.3.1.162; dG'0 1.7 +/- 0.6 kcal/mol (eQuilibrator)
4. rxn04182 | Taxa-4(20),11-dien-5alpha-yl acetate,NADPH:oxygen oxidoreductase (10beta-hydroxylating) | NADPH + O2 + H+ + Taxa-4(20),11(12)-dien-5alpha-yl acetate => H2O + NADP + 5alpha-Acetoxytaxa-4(20),11(12)-dien-10beta-ol | EC 1.14.13.76
5. rxn04192 | R06319 | 5alpha-Acetoxytaxa-4(20),11(12)-dien-10beta-ol => 10-Deacetyl-2-debenzoylbaccatin III
6. rxn04183 | Benzoyl-CoA:taxan-2alpha-ol O-benzoyltransferase | Benzoyl-CoA + 10-Deacetyl-2-debenzoylbaccatin III <=> CoA + 10-Deacetylbaccatin III | EC 2.3.1.166; dG'0 0.2 +/- 0.6 kcal/mol (eQuilibrator)
7. rxn04184 | Acetyl-CoA:taxan-10beta-ol O-transferase | Acetyl-CoA + 10-Deacetylbaccatin III <=> CoA + Baccatin III | EC 2.3.1.167; dG'0 1.7 +/- 0.6 kcal/mol (eQuilibrator)
8. rxn25197 | RXN-8857.c | Baccatin III + (3R)-3-amino-3-phenylpropanoyl-CoA <=> CoA + N-debenzoyl-(3'-RS)-2'-deoxytaxol | EC 2.3.1.-; dG'0 -1.2 +/- 0.6 kcal/mol (eQuilibrator)
9. rxn22191 | N-debenzoyl-(3'-RS)-2'-deoxytaxol hydroxylase | H2O + N-debenzoyl-(3'-RS)-2'-deoxytaxol <=> 2 H+ + 3'-N-Debenzoyltaxol | dG'0 1.4 +/- 0.4 kcal/mol (eQuilibrator)
10. rxn12020 | benzoyl-CoA:3'-N-debenzoyltaxol 3'-N-benzoyltransferase | Benzoyl-CoA + 3'-N-Debenzoyltaxol <=> CoA + H+ + Paclitaxel | EC 2.3.1.-; dG'0 -6.6 +/- 0.5 kcal/mol (eQuilibrator)
11. rxn04181 | Taxa-4(20),11-dien-5alpha-ol,NADPH:oxygen oxidoreductase (13alpha-hyroxylating) | NADPH + O2 + H+ + Taxa-4(20),11(12)-dien-5alpha-ol => H2O + NADP + Taxa-4(20),11(12)-dien-5alpha,13alpha-diol | EC 1.14.13.77
12. rxn25199 | RXN-8861.c | Taxa-4(20),11(12)-dien-5alpha,13alpha-diol => Paclitaxel
13. rxn16708 | 10beta-hydroxytaxa-4(20),11-dien-5alpha-yl-acetate,NADPH:oxygen 14-oxidoreductase | NADPH + O2 + H+ + 5alpha-Acetoxytaxa-4(20),11(12)-dien-10beta-ol => H2O + NADP + 10beta,14beta-dihydroxytaxa-4(20),11-dien-5alpha-yl acetate | EC 1.14.13.-, 1.14.13.146
14. rxn45029 | unnamed reaction | O2 + 5alpha-Acetoxytaxa-4(20),11(12)-dien-10beta-ol + Reduced flavin <=> H2O + H+ + Flavin + 10beta,14beta-dihydroxytaxa-4(20),11-dien-5alpha-yl acetate | EC 1.14.13.146
15. rxn45526 | unnamed reaction | O2 + Taxa-4,11-diene + Reduced flavin <=> H2O + H+ + Taxa-4(20),11(12)-dien-5alpha-ol + Flavin | EC 1.14.99.37
16. rxn46178 | unnamed reaction | O2 + Taxa-4(20),11(12)-dien-5alpha-ol + Reduced flavin <=> H2O + H+ + Taxa-4(20),11(12)-dien-5alpha,13alpha-diol + Flavin | EC 1.14.14.106
17. rxn47456 | unnamed reaction | O2 + Reduced flavin + N-debenzoyl-(3'-RS)-2'-deoxytaxol <=> H2O + H+ + Flavin + 3'-N-Debenzoyltaxol
18. rxn48051 | unnamed reaction | O2 + Taxa-4(20),11(12)-dien-5alpha-yl acetate + Reduced flavin <=> H2O + H+ + 5alpha-Acetoxytaxa-4(20),11(12)-dien-10beta-ol + Flavin | EC 1.14.14.105

Name of this MetaCyc pathway: taxol biosynthesis
Classes: Diterpenoid Biosynthesis; Terpenoid Biosynthesis; Secondary Metabolite Biosynthesis